GPX3 (Homo sapiens): relations recorded in HumanCyc
Pathway Commons derived these pairs by rule from the database's reactions. Any PMIDs belong to those reactions, and may not test the pair.

GPX3 catalyses a step that follows the step catalysed by ACOX1 [PMID 3619451, 3668526, 17458872]; ACOX2 [PMID 3619451, 3668526, 8387517]; ACOX3 [PMID 3619451, 3668526]; AOC1 [PMID 3619451, 3668526, 3693360, 7040832, 8144586, 9639555 and 4 more]; AOC2 [PMID 3619451, 3668526, 3693360, 9639555, 17400359, 18936159 and 2 more]; AOC3 [PMID 3619451, 3668526, 3693360, 8920635, 9639555, 9653080 and 4 more]; AOX1 [PMID 43154, 3619451, 3668526, 11050152, 14709625]; BZW1 [PMID 3619451, 3668526]; CYBB [PMID 3619451, 3668526]; DAO [PMID 3619451, 3668526, 16616139]; DUOX1 [PMID 3619451, 3668526, 3693360, 9639555, 11514595, 15972824 and 2 more]; DUOX2 [PMID 3619451, 3668526, 3693360, 9639555, 11514595, 15972824 and 2 more]; ERO1A [PMID 3619451, 3668526, 11707280]; ERO1B [PMID 3619451, 3668526, 11707280]; ESD [PMID 3619451, 3668526, 4436331]; ETHE1 [PMID 3619451, 3668526, 19136963, 23144459]; GFER [PMID 3619451, 3668526]; GSS [PMID 3619451, 3668526, 7646467]; HAGH [PMID 3619451, 3668526]; HAO1 [PMID 3619451, 3668526]; HAO2 [PMID 3619451, 3668526]; IL4I1 [PMID 3619451, 3668526, 3693360, 9639555, 17356132, 18936159 and 1 more]; LOX [PMID 41816, 3619451, 3668526, 3693360, 5246001, 9639555 and 2 more]; LOXL1 [PMID 41816, 3619451, 3668526, 3693360, 5246001, 9639555 and 2 more]; LOXL2 [PMID 41816, 3619451, 3668526, 3693360, 5246001, 9639555 and 2 more].
GPX3 catalyses a step that follows the step catalysed by LOXL3 [PMID 41816, 3619451, 3668526, 3693360, 5246001, 9639555 and 3 more]; LOXL4 [PMID 41816, 3619451, 3668526, 3693360, 5246001, 9639555 and 2 more]; MAOA [PMID 3619451, 3668526, 3996536, 4156831, 11134050, 11812236]; MAOB [PMID 3619451, 3668526, 3996536, 4156831, 11134050, 16402116]; N6AMT1 [PMID 3619451, 3668526, 21193388]; NOX1 [PMID 3619451, 3668526]; NOX3 [PMID 3619451, 3668526]; NOX4 [PMID 3619451, 3668526]; NOX5 [PMID 3619451, 3668526]; PAOX [PMID 3619451, 3668526]; PCYOX1 [PMID 3619451, 3668526]; PIPOX [PMID 3619451, 3668526, 10642506, 10772957]; PNPO [PMID 3619451, 3668526, 12824491]; PPOX [PMID 3619451, 3668526, 8771201]; QSOX1 [PMID 3619451, 3668526]; QSOX2 [PMID 3619451, 3668526]; RNLS [PMID 3619451, 3668526, 3693360, 9639555, 18936159, 19219623 and 2 more]; SMOX [PMID 3619451, 3668526, 12141946, 12727196]; SUOX [PMID 956383, 3619451, 3668526]; TRMT112 [PMID 3619451, 3668526, 21193388]; TST [PMID 3619451, 3668526, 25225291]; XDH [PMID 3619451, 3668526, 6094556].